MNXR163585: ferruginol,[reduced NADPH---hemoprotein reductase]:oxygen oxidoreductase

Reaction: pisiferate (MNXM100790) + 3 [Oxidized NADPH---hemoprotein reductase] (MNXM729103) + 4 H2O (WATER) = ferruginol (MNXM53319) + 3 [Reduced NADPH---hemoprotein reductase] (MNXM728239) + 3 O2 (MNXM735438)
Not balanced or not checked.
Compounds:
- pisiferate (MNXM100790; chebi:167487), C20H27O3, charge -1, SMILES CC(C)C1=CC2=C(C=C1O)[C@@]1(C(=O)[O-])CCCC(C)(C)[C@@H]1CC2
- [Oxidized NADPH---hemoprotein reductase] (MNXM729103; keggC:C03161)
- H2O (WATER; mnx:WATER), H2O, charge 0, SMILES [H]O[H]
- ferruginol (MNXM53319; chebi:78274), C20H30O, charge 0, SMILES CC(C)C1=C(O)C=C2C(=C1)CC[C@H]1C(C)(C)CCC[C@]21C
- [Reduced NADPH---hemoprotein reductase] (MNXM728239; keggC:C03024)
- O2 (MNXM735438; chebi:15379), O2, charge 0, SMILES O=O
EC numbers: 1.14.14.61 (carnosic acid synthase)

The same reaction in each source database:
- KEGG R11989 (ferruginol,[reduced NADPH---hemoprotein reductase]:oxygen oxidoreductase): Ferruginol + 3 [Reduced NADPH---hemoprotein reductase] + 3 Oxygen <=> Pisiferic acid + 3 [Oxidized NADPH---hemoprotein reductase] + 4 H2O
